Relations between molecules in a Homo sapiens pathway from NCI Pathway Interaction Database.
The pairs below are inferred automatically from reactions and complexes. Any citations are for those, not for the pair itself.

Ca ++ affects MAPK1, MAPK3 [PMID 1330321, 7898932, 7992057, 8223433, 8226933, 8248196 and 72 more].
GTP affects MAPK1, MAPK3 [PMID 1330321, 7898932, 7992057, 8223433, 8226933, 8248196 and 68 more].
sphingosine 1-phosphate affects MAPK1, MAPK3 [PMID 1330321, 7898932, 7992057, 8223433, 8226933, 8248196 and 71 more].
ADAM17 changes the state of ERBB4, NRG1 [PMID 9685416, 10744726, 12869563, 15746097, 17486069].
DLG4 changes the state of ERBB4, GRB2, NRG1, SHC1 [PMID 10725395, 10839362, 12716924, 17646177].
ERBB2 changes the state of MAPK1, MAPK3 [PMID 1313429, 1330321, 1708307, 3919143, 7683662, 7750573 and 108 more]; PIK3CA, PIK3CB, PIK3R1 [PMID 8617750, 9135143, 9677338, 10353604, 10722704, 10867024 and 11 more].
ERBB4 changes the state of PIK3CA, PIK3CB, PIK3R1 [PMID 8617750, 9135143, 10353604, 10722704, 10867024, 11136732 and 6 more]; YAP1 [PMID 12807903, 15023535].
FYN changes the state of GRIN2B [PMID 11136979, 11799243, 12663749, 17460065, 17644144, 28497343].
Each of HBEGF, NRG2 changes the state of PIK3CA, PIK3CB, PIK3R1 [PMID 8617750, 9135143, 10353604, 10722704, 10867024, 11136732 and 6 more].
ITCH changes the state of ERBB4 [PMID 9362517, 15282549, 15345710, 17463226, 18334649, 19047365 and 1 more]; NRG1 [PMID 15282549, 15345710, 18334649, 19047365].
JAK2 changes the state of MAPK1 [PMID 1330321, 1883394, 7651428, 7898932, 7992057, 8125934 and 918 more]; MAPK3 [PMID 1330321, 1835084, 1883394, 7535768, 7651428, 7687743 and 1053 more]; STAT5A [PMID 7521688, 7537213, 7608147, 7720707, 7744007, 8197455 and 182 more].
Each of LRIG1, WWP1 changes the state of ERBB4, NRG1 [PMID 15282549, 15345710, 18334649, 19047365].
NEDD4 changes the state of ERBB4 [PMID 9362517, 17463226, 19193720].
NRG1 changes the state of MAPK1, MAPK3 [PMID 1313429, 1330321, 1708307, 3919143, 7683662, 7750573 and 107 more]; PIK3CA, PIK3CB, PIK3R1 [PMID 8617750, 9135143, 9677338, 10353604, 10722704, 10867024 and 11 more].
Each of PRL, PRLR changes the state of STAT5A [PMID 8737372, 9312112, 9454765, 12023369, 14657353, 18653779].
WWOX changes the state of YAP1 [PMID 12807903, 15023535].
ADAM17 controls phosphorylation of ERBB2 [PMID 9685416, 10744726, 15746097]; ERBB4 [PMID 9685416, 10744726, 12869563, 15746097, 17486069].
ERBB4 controls phosphorylation of GRIN2B [PMID 9005855, 17460065, 21441918, 25330739]; MAPK1, MAPK3 [PMID 1330321, 7898932, 7992057, 8223433, 8226933, 8248196 and 68 more]; MDM2 [PMID 15985438]; STAT5A [PMID 9454765, 10508857, 12023369, 14657353, 15863494, 18653779]; STAT5B [PMID 10358079].
FYN controls phosphorylation of GRIN2B [PMID 17460065].
GRB2 controls phosphorylation of MAPK1, MAPK3 [PMID 1330321, 7898932, 7992057, 8223433, 8226933, 8248196 and 72 more].
Each of HBEGF, PRL, PRLR controls phosphorylation of STAT5A [PMID 9454765, 12023369, 14657353, 18653779].
JAK2 controls phosphorylation of STAT5A [PMID 7537213, 7720707, 8671609, 8977232, 9153303, 9389692 and 147 more].
NRG1 controls phosphorylation of GRIN2B [PMID 9005855, 17460065, 21441918, 25330739]; MAPK1, MAPK3 [PMID 1330321, 7898932, 7992057, 8223433, 8226933, 8248196 and 68 more]; STAT5A [PMID 10508857, 15863494]; STAT5B [PMID 10358079].
SHC1 controls phosphorylation of MAPK1, MAPK3 [PMID 1330321, 7898932, 7992057, 8223433, 8226933, 8248196 and 68 more].
ADAM17 controls transport of ERBB4 [PMID 9685416, 10744726, 12869563, 15746097, 17486069].
DLG4 controls transport of ERBB4, GRB2, NRG1, SHC1 [PMID 10725395, 10839362, 12716924, 17646177].
ERBB4 controls transport of STAT5A [PMID 15534001, 15746097, 17486069]; YAP1 [PMID 12807903, 15023535].
WWOX controls transport of YAP1 [PMID 12807903, 15023535].
ERBB4 controls expression of WWP1 [PMID 19047365].
Found in complexes with one another: BTC, ERBB2, ERBB4.
Found in complexes with one another: ERBB4, HBEGF, JAK2, PRL, PRLR [PMID 12039028, 15541651, 16556730].
Found in complexes with one another: ERBB4, GRB2, NRG1, SHC1 [PMID 7556090, 8112292, 9716598, 11377828, 16621671].
Found in complexes with one another: ERBB2, ERBB4, EREG.
Found in complexes with one another: ERBB4, FYN, NRG1.
Found in complexes with one another: ERBB4, NCOR1, TAB2.
Found in complexes with one another: ERBB2, ERBB4, NRG4.
Found in complexes with one another: CBFA2T3, ERBB4.
Found in complexes with one another: ERBB4, NRG2.
Found in complexes with one another: ERBB4, NRG3.
Found in complexes with one another: ERBB4, WWOX.
Found in complexes with one another: ERBB2, HBEGF.
Found in complexes with one another: ERBB2, NRG1.
Found in complexes with one another: PIK3CA, PIK3R1 [PMID 10372961, 10508235, 11114738, 13678960, 14681455, 15689573 and 7 more].
Found in complexes with one another: PIK3CB, PIK3R1 [PMID 10372961, 10508235, 11114738, 13678960, 14681455, 15689573 and 7 more].

Genes (35): ADAM17, BTC, CBFA2T3, DLG4, ERBB2, ERBB4, EREG, FYN, GRB2, GRIN2B, HBEGF, ITCH, JAK2, LRIG1, MAPK1, MAPK3, MDM2, NCOR1, NEDD4, NRG1, NRG2, NRG3, NRG4, PIK3CA, PIK3CB, PIK3R1, PRL, PRLR, SHC1, STAT5A, STAT5B, TAB2, WWOX, WWP1, YAP1
Small molecules (3): Ca ++; GTP; sphingosine 1-phosphate

Pathway: ErbB4 signaling events